Relations of Homo sapiens ADCY9 in Comparative Toxicogenomics Database, through Pathway Commons
Pathway Commons computed the links between genes from records about chemicals. Many just mean that two genes share a chemical or a treatment in the cited papers.

ADCY9 has its expression controlled by NOG [PMID 27188386].
ADCY9 is affected by 17beta-estradiol [PMID 31614463, 35192832]; 2,3,7,8-tetrachlorodibenzodioxine [PMID 20106945, 21632981]; 4,4'-sulfonyldiphenol [PMID 31601247]; 5-fluorouracil [PMID 19219653]; Arsenic [PMID 25304211]; Arsenic Trioxide [PMID 15761015]; Ca ++ [PMID 30607468]; FR900359 [PMID 37730182]; N(alpha)-methyl-L-tryptophan [PMID 31054353]; Nor-9-carboxy-delta9-THC [PMID 30521419]; afimoxifene [PMID 21233418]; aflatoxin B1 [PMID 30157460]; benzo[a]pyrene [PMID 20064835, 22228805, 27901495, 30453624]; benzo[a]pyrene diol epoxide I [PMID 19150397, 26238291]; bisphenol A [PMID 25181051, 29097150, 29275510, 31601247]; butanal [PMID 26079696]; caffeine [PMID 35688186]; carbamazepine [PMID 24752500]; cisplatin [PMID 27392435]; clotrimazole [PMID 30607468]; coumarin [PMID 35688186]; curcumin [PMID 15713895]; cyclosporin A [PMID 20106945, 25562108]; diazinon [PMID 22964155]; diclofenac [PMID 24752500].
ADCY9 is affected by dicrotophos [PMID 28302478]; dorsomorphin [PMID 27188386]; estrogen [PMID 21233418]; isoprenaline [PMID 30607468]; lead(0) [PMID 28903495]; leflunomide [PMID 28988120]; miconazole [PMID 30607468]; paracetamol [PMID 21420995]; silicon dioxide [PMID 25895662]; tacrolimus hydrate [PMID 30607468]; tert-butyl hydroperoxide [PMID 15336504]; trichostatin A [PMID 24935251, 26272509, 27188386]; triclosan [PMID 30510588]; valproic acid [PMID 17292431, 23179753, 24383497, 24935251, 25979313, 26272509 and 2 more].